Organism: Homo sapiens

Regulation collected from pathway and interaction resources:
1. CSNK1A1 (Casein kinase I isoform alpha) acts on [this gene product] [PhosphoPoint, SPIKE; PMID 12062430]
2. Signalling regulators without a cited paper, each activates [this gene product]: CDK4, DYRK4, EPHA3, MAPKAPK5, SYK [Wang]; TGFBR2 [PhosphoNetworks, Wang]
3. Signalling regulators without a cited paper, each inhibits [this gene product]: MAPKAPK2 [KEGG]
4. SP3 (Transcription factor Sp3) represses transcription of [this gene product] [RegNetwork, TRED, TRRUST, DoRothEA confidence A; PMID 14563555]
5. Binding partners, no direction known: GSPT1 [BioGRID, HINT, HPRD, IntAct, Lit-BM-17, SPIKE; PMID 35763353, 18256688, 19417105, 24335085, 25601755, 27863242, 35271311, 9712840, 9928949, 23091004, 16713569]; GSPT2 [HINT, HPRD, IntAct, Lit-BM-17, SPIKE; PMID 18447585, 33961781, 9712840, 16189514]; KEAP1 [HINT, HPRD, HuRI, IntAct, SPIKE; PMID 19615732, 16189514, 25416956, 32296183]; PPP2CA [HPRD, Lit-BM-17; PMID 9003791]

Intercellular roles and location: intracellular

Target: ETF1
Identifier: P62495
Protein name: Eukaryotic peptide chain release factor subunit 1